nonribosomal peptide synthetase CepC
KEGG ortholog K16430
Symbol: cepC

[Pathways]
* Biosynthesis of vancomycin group antibiotics (map01055)

[Functional classification]
* KEGG Orthology (KO) > Brite Hierarchies > Protein families: metabolism > Polyketide biosynthesis proteins
* Polyketide biosynthesis proteins > Nonribosomal peptide synthetase (NRPS) > Linear NRPS > Vancomycin synthetase

[References]
* Xu L et al. Complete genome sequence and comparative genomic analyses of the vancomycin-producing Amycolatopsis orientalis. BMC Genomics 15:363 (2014) PMID:24884615
